Riboflavin biosynthesis in Acetivibrio thermocellus (strain ATCC 27405 / DSM 1237 / JCM 9322 / NBRC 103400 / NCIMB 10682 / NRRL B-4536 / VPI 7372) (Clostridium thermocellum)

Class: Cofactor biosynthesis

Sub-pathway: riboflavin from 2-hydroxy-3-oxobutyl phosphate and 5-amino-6-(D-ribitylamino)uracil
Step 1 of 2: 6,7-dimethyl-8-ribityllumazine synthase, gene ribH (Cthe_0107), UniProt A3DBL9, EC 2.5.1.78
  (2S)-2-hydroxy-3-oxobutyl phosphate + 5-amino-6-(D-ribitylamino)uracil = 6,7-dimethyl-8-(1-D-ribityl)lumazine + phosphate + 2 H2O + H(+) [RHEA:26152]
  Evidence for the pathway: by sequence model
